Reaction class: N1b-N1c:*-C1b:C1b+N2b-C1b+N2b
KEGG reaction class RC02533 (atom-type changes at the reaction centre, the different atoms and the matched atoms)

## Substrate-product pairs
  4-[(Hydroxymethyl)nitrosoamino]-1-(3-pyridinyl)-1-butanone / 4-(Nitrosoamino)-1-(3-pyridinyl)-1-butanone
  alpha-[3-[(Hydroxymethyl)nitrosoamino]propyl]-3-pyridinemethanol / alpha-[3-(Nitrosoamino)propyl]-3-pyridinemethanol

## Reactions
  4-[(Hydroxymethyl)nitrosoamino]-1-(3-pyridinyl)-1-butanone <=> 4-(Nitrosoamino)-1-(3-pyridinyl)-1-butanone + Formaldehyde (R09431)
  alpha-[3-[(Hydroxymethyl)nitrosoamino]propyl]-3-pyridinemethanol <=> alpha-[3-(Nitrosoamino)propyl]-3-pyridinemethanol + Formaldehyde (R09432)
